Regulon: PerR regulon
Organism: Desulfovibrio vulgaris Hildenborough
Source: RegPrecise 3
Regulator type: Transcription factor
Regulation mode: repressor
Size: 6 genes in 4 operons
Method: comparative genomics reconstruction; positions are relative to the first gene's start codon
Biological process: Peroxide stress response
Regulator family: FUR
Regulator locus tag: DVU3095
Regulog: PerR - Desulfovibrionales

Regulated operons:
Operon DVU0772
  Site: ATCAGTAATAGTTATTGTT at -125 (score 5.8)
  DVU0772: conserved hypothetical protein
Operon ahpC
  Site: CACAGGAATGATTCCTGTT at -117 (score 5.4)
  ahpC (DVU2247): Alkyl hydroperoxide reductase subunit C-like protein
Operon perR-rbr-rdl
  Site: ATCAGTAATTGTTACTGGT at -37 (score 5.5)
  perR (DVU3095): Peroxide stress regulator PerR, FUR family
  rbr (DVU3094): Rubrerythrin
  rdl (DVU3093): Rubredoxin-type Fe(Cys)4 protein
Operon rbr2
  Site: AATAGGAATCGTTCCTGTT at -45 (score 5.9)
  rbr2 (DVU2318): Rubrerythrin
